cesium chloride
Homo sapiens, Comparative Toxicogenomics Database, MeSH C028019

Interactions in context:
- cesium chloride inhibits the reaction [Acrolein results in increased expression of EDN1 protein] (PMID 22928487)
- cesium chloride inhibits the reaction [Acrolein results in increased expression of VEGFA protein] (PMID 22928487)

Effects on cell and tissue processes:
- cesium chloride inhibits the reaction [Acrolein results in increased nitric oxide biosynthetic process], in Pulmonary Artery, Endothelial Cells, Mitochondria (PMID 22928487)
- cesium chloride inhibits the reaction [Acrolein affects regulation of mitochondrial membrane potential], in Pulmonary Artery, Endothelial Cells, Mitochondria (PMID 22928487)
